Reaction: aminoacetone:oxygen oxidoreductase(deaminating)
KEGG reaction R02529

Equation
Aminoacetone + H2O + Oxygen <=> Methylglyoxal + Ammonia + Hydrogen peroxide

Compounds
* H2O (C00001, H2O)
* Oxygen (C00007, O2)
* Ammonia (C00014, NH3)
* Hydrogen peroxide (C00027, H2O2)
* Methylglyoxal (C00546, C3H4O2)
* Aminoacetone (C01888, C3H7NO)

Substrate-product pairs
* Methylglyoxal / Aminoacetone (RC00676)
* Oxygen / Hydrogen peroxide (RC02755)

Pathways
* Glycine, serine and threonine metabolism (map00260)
* Metabolic pathways (map01100)

Enzymes
* primary-amine oxidase (EC 1.4.3.21)
* monoamine oxidase (EC 1.4.3.4)

Orthologs
* monoamine oxidase (MAO, aofH, K00274): human MAOA, MAOB
* primary-amine oxidase (AOC3, AOC2, K00276): human AOC2, AOC3; Arabidopsis AT1G31670, AT1G31690, AT1G31710, CuAO1, AT2G42490, AT3G43670, AT4G12290, AO1; E. coli tynA

Cross-references
* RHEA: 28189
